Molecular mechanisms leading to the detection of viral genome
The Influence of Metabolism on Immune Response: A Journey to Understand Immunometabolism in the Context of Viral Infection. Daed El Safadi, et al. Viruses. 2023 Dec;15(12). PMC10748259, F6

Molecular mechanisms leading to the detection of viral genome. The detection of RNA or DNA from viral origin is dependent on several pathways acting in concert to establish a rapid and efficient antiviral response. These include the activation of RIG-I-like (RLR) receptors and Toll-like (TLR) receptors, but also of the inflammasome via NLRP3. In addition, cytosolic viral DNA or released DNA resulting from mitochondrial damage leads to detection through the cGAS/STING pathway. All these warning signals are integrated and lead to the activation of transcription factors common to these detection pathways, namely IRF3, IRF7, and NF-κB. These transcription factors interact with their promoters to enable the expression of type I and III interferons, on the one hand, and proinflammatory cytokines on the other

Automatic matches of the figure's words to Homo sapiens gene names (unchecked): CGAS, TLR9, TLR3, IRF7, TLR7, TLR8, NLRP3, IRF3, TRAF2, TRAF5, TRAF3, TRAF4, MAVS, TBK1
